Optic tract and chiasm development enabled by slit2 Drer
Organism: Danio rerio
Type: Gene Ontology causal activity model

Activities:
1. activity of slit2 [PMID 33994352]
   is causally upstream of or within optic nerve morphogenesis [PMID 33994352]

2. activity of slit2 [PMID 33994352]
   is causally upstream of or within optic chiasma development [PMID 33994352]

Gene products: slit2